MNXR203539: reaction in the MetaNetX namespace

Reaction: 3 reduced [NADPH--hemoprotein reductase] + N(1),N(5),N(10)-tris[(E)-p-coumaroyl]spermidine + 3 O2 = 3 oxidized [NADPH--hemoprotein reductase] + N(1),N(5),N(10)-tris[(E)-caffeoyl]spermidine + 3 H2O
Not balanced or not checked.

The same reaction in each source database:
- Rhea 82275: N(1),N(5),N(10)-tris[(E)-p-coumaroyl]spermidine + 3 reduced [NADPH--hemoprotein reductase] + 3 O2 = N(1),N(5),N(10)-tris[(E)-caffeoyl]spermidine + 3 oxidized [NADPH--hemoprotein reductase] + 3 H2O + 3 H(+)
